Organism: Homo sapiens
Type: enzyme
EC: 2.7.1.82
General function: Cell wall/membrane/envelope biogenesis
Specific function: Highly specific for ethanolamine phosphorylation. Does not have choline kinase activity (By similarity).
Domains: Choline_kinase (PF01633), APH (PF01636)

Reactions
reaction R01468 (experimental data)

Pathways
Glycerophospholipid metabolism (map00564); phosphatidylethanolamine biosynthesis

Associated metabolites
Ethanolamine; O-Phosphoethanolamine; Adenosine triphosphate; ADP

Gene Ontology
Biological process: small molecule metabolic process; post-embryonic development; placenta development; in utero embryonic development; phosphatidylethanolamine biosynthetic process; multicellular organism growth
Cellular component: cytosol
Molecular function: ATP binding; ethanolamine kinase activity

References
PMID 14702039, PMID 15489334, PMID 16710414, PMID 11044454, PMID 15221005, PMID 12477932

Protein: Ethanolamine kinase 2 (gene ETNK2, UniProt Q9NVF9, HMDBP04111, locus 1q32.1); also called EKI 2, Ethanolamine kinase-like protein